Reaction catalysed:
- dTDP-4-dehydro-2,6-dideoxy-alpha-D-glucose + NADP(+) = dTDP-3,4-didehydro-2,6-dideoxy-alpha-D-glucose + NADPH + H(+)
Rhea reactions: dTDP-4-dehydro-2,6-dideoxy-alpha-D-glucose + NADP(+) = dTDP-3,4-didehydro-2,6-dideoxy-alpha-D-glucose + NADPH + H(+) (RHEA:44624)
Pathways recorded on its proteins:
- Antibiotic biosynthesis (2)
- Antibiotic biosynthesis; granaticin biosynthesis (1)

Swiss-Prot proteins (4 in 4 organisms):
- Actinomadura kijaniata (Actinomadura namibiensis): KijD10 (B3TMR8)
- Saccharopolyspora spinosa: spnN (Q9ALN5)
- Streptomyces antibioticus: oleW (Q9RR32)
- Streptomyces violaceoruber: gra-orf26 (Q9ZA33)

This is EC 1.1.1.384, dTDP-3,4-didehydro-2,6-dideoxy-alpha-D-glucose 3-reductase.
Other names: dTDP-4-dehydro-2,6-dideoxy-alpha-D-glucose 3-oxidoreductase; dTDP-4-keto-2,6-dideoxy-D-glucose 3-oxidoreductase
Class: Oxidoreductases (EC 1.-.-.-) > Acting on the CH-OH group of donors (EC 1.1.-.-) > With NAD(+) or NADP(+) as acceptor (EC 1.1.1.-)
Comments:
- The enzyme is involved in the biosynthesis of several deoxysugars, including L-digitoxose, L- and D-olivose, L-oliose, D-mycarose and forosamine.
